delta-8-tetrahydrocannabinol
Homo sapiens, Comparative Toxicogenomics Database, MeSH C035731

Interactions in context:
- CYP2J2 protein results in increased metabolism of delta-8-tetrahydrocannabinol (PMID 29689453)
- delta-8-tetrahydrocannabinol inhibits the reaction [CYP2J2 protein results in increased metabolism of anandamide] (PMID 29689453)
- delta-8-tetrahydrocannabinol affects the reaction [[Lipopolysaccharides co-treated with IFNG] results in increased secretion of TNF] (PMID 12813001)
- delta-8-tetrahydrocannabinol inhibits the reaction [[Lipopolysaccharides co-treated with IFNG] results in increased secretion of IL1B] (PMID 12813001)

Effects on cell and tissue processes:
- delta-8-tetrahydrocannabinol results in decreased cellular response to amyloid-beta, in Neurons, Cell Line, Tumor (PMID 31104297)
